MNXR193936: reaction in the MetaNetX namespace

Reaction: 2-Undecylpyrrole (MNXM1100697) + NAD(P) (MNXM137) + H2O (WATER) = NAD(P)H (MNXM162231) + 4-Keto-2-undecylpyrroline (MNXM814655)
Not balanced or not checked.
EC numbers: 1.17.1

The same reaction in each source database:
- MetaCyc RXN1A0-6098: 2-undecylpyrrole + NAD(P)+ + H2O <= 5-undecyl-1,2-dihydropyrrol-3-one + NAD(P)H + H+
